Nitrate (anaerobic) degradation pathway (EAWAG Biocatalysis/Biodegradation Database)

As the highest oxidation state of nitrogen and one of the reactive, or "fixed", forms of nitrogen, nitrate can serve both as a source of nitrogen for growth and an electron sink. Under anaerobic conditions, nitrate metabolism occurs in several, competing, microbial processes. Dissimilatory nitrate reduction to ammonia (DNRA) and assimilatory nitrate reduction to ammonia retain the nitrogen in a fixed form, ammonia, keeping it available for further biological processes (Zumft, 1997). In contrast, denitrification (Zumft, 1997) ultimately transforms nitrate to dinitrogen (N2), a gas that removes the nitrogen from the habitat, unless/until nitrogen fixation once again fixes the nitrogen. In the presence of nitrite, the anaerobic ammonium oxidation (anammox) process also produces N2, by effectively combining nitrite with ammonia (Keunen, 2008). DNRA, denitrification, and anammox processes result in energy conservation and provide an electron sink. DNRA also functions to remove excess fixed nitrogen from an organism. Assimilatory nitrate reduction provides ammonia for biosynthesis of nitrogen-containing compounds (Zumft, 1997; Kraft et al., 2011).
Nitrate reduction by microorganisms is a major biogeochemical process. The flux through denitrification in the ocean is estimated to be 450 Tg N y-1 (Codispoti, LA, Brandes JA, Christensen, JP, Devol, AH, Naqvi, SWA, Paerl, HW and Yoshinari T, Scientia Marina, 65:Suppl.2, 85-105). In addition, the anammox pathway accounts for roughly 50% of fixed nitrogen turnover in marine environments (Arrigo et al., 2005). Nitrate concentrations are also an important issue in agricultural fertilizer use and wastewater treatment. Although plants can use nitrate as a nitrogen source, excess nitrate in bodies of water and in drinking water supplies can cause algal blooms and lead to public health problems, respectively (Kraft et al., 2011).
The first step of the nitrate degradation pathway is the two electron reduction of nitrate to nitrite, which is accomplished by three classes of nitrate reductases in bacteria and archaea. Assimilatory nitrate reductases (NAS) are usually cytoplasmic and enable microbes to use environmental nitrate as a nitrogen source. Periplasmic nitrate reductases (NAP) perform redox balancing, scavenge nitrate in nitrate-limited environments, and serve in aerobic or anaerobic denitrification. Found in the membrane, respiratory nitrate reductases (NAR) enable the use of nitrate as a terminal electron sink in DNRA and in anaerobic denitrification (González et al., 2006).
Subsequently, nitrite can be reduced directly to ammonia, the most negative oxidation state of nitrogen. This reaction is catalyzed by cytochrome c nitrite reductase (NrfA) or octoheme cytochrome c nitrite reductase in DNRA and by NAD(P)H-dependent nitrite reductase (NirB) in nitrite assimilation (Kraft et al., 2011).
In denitrification, nitrite is reduced to nitric oxide in a reaction catalyzed by copper nitrite reductase (NirK). The resulting nitric oxide is then reduced to nitrous oxide by nitric oxide reductase. Next, nitrous oxide is reduced to N2 by nitrous oxide reductase. Note that the release to the environment of nitrous oxide, a potent greenhouse gas and ozone layer depleter, can occur before the final reduction step to N2 (Zumft, 1997).
In anammox, nitrite is also reduced to nitric oxide, but the reaction is catalyzed by cytochrome cd1 nitrite reductase (NirS). Then, the relatively oxidized nitric oxide is combined with ammonia, which is comparatively reduced, to produce hydrazine in a reaction catalyzed by hydrazine synthase. Hydrazine dehydrogenase next removes electrons and the protons from hydrazine to make N2 (Kartal et al., 2011). Found in the bacterial group Planctomycetes, annamox chemistry occurs in a specialized organelle, the anammoxosome, which has a ladderane lipid membrane, probably structured to protect the cell from the highly reactive pathway intermediates (Francis et al., 2007).
Finally, N2 from denitrification or anammox can be reduced to ammonia by nitrogenase in the energy intensive process of nitrogen fixation, catalyzed by nitrogenase (Zumft, 1975).
Organisms known to start this pathway: Bradyrhizobium japonicum; Escherichia coli; Kuenenia stuttgartiensis; Paracoccus denitrificans.

Reactions in order from the starting compound:
1. Nitrate ([O-][N+]([O-])=O) + NADH + H+ => Nitrite ([O-]N=O) + NAD+ + H2O; catalysed by nitrate reductase (NADH) (EC 1.7.1.1); reference: Blasco R, Castillo F, Martinez-Luque M. FEBS Lett (1997) 414(1): 45-9.
2. Nitrate ([O-][N+]([O-])=O) + 2 H+ + 2 reduced ferredoxin => Nitrite ([O-]N=O) + H2O + 2 oxidized ferredoxin; catalysed by ferredoxin-nitrate reductase (EC 1.7.7.2); reference: Mikami, B. and Ida, S. (1984). Purification and properties of ferrodoxin-nitrate reductase from the cyanobacterium Plectonema borganum. Biochim. Biophys. Acta, 791, 294-304.
3. Nitrate ([O-][N+]([O-])=O) + 2 e- + 2 H+ => Nitrite ([O-]N=O) + H2O; catalysed by nitrate reductase (EC 1.7.99.4); reference: Garland PB, Downie JA, Haddock BA. Biochem J (1975) 152(3): 547-59.
4. Nitrate ([O-][N+]([O-])=O) + 2 H+ + 2 ferrocytochrome => Nitrite ([O-]N=O) + 2 ferricytochrome  + H2O; catalysed by nitrate reductase (cytochrome) (EC 1.9.6.1); reference: SADANA JC, MCELROY WD. Arch Biochem Biophys (1957) 67(1): 16-34.
5. Nitrite ([O-]N=O) + 2H+ + ferrocytochrome c => Nitric oxide (N=O) + H2O + ferricytochrome c; catalysed by cytochrome cd1 nitrite reductase (EC 1.7.2.1); reference: Kim CH, Hollocher TC. J Biol Chem (1984) 259(4): 2092-9.
6. Nitrite ([O-]N=O) + 3 NAD(P)H + 3 H+ => Ammonia ([NH4+]) + 3 NAD(P)+ + H2O + OH-; catalysed by NAD(P)H nitrite reductase (EC 1.7.1.4); reference: LAZZARINI RA, ATKINSON DE. J Biol Chem (1961) 236: 3330-5.
7. Nitrite ([O-]N=O) + 6 ferrocytochrome c + 7 H+ => Ammonia ([NH4+]) + 2 H2O + 6 ferricytochrome c; catalysed by cytochrome c nitrite reductase (EC 1.7.2.2); reference: Einsle O, Messerschmidt A, Stach P, Bourenkov GP, Bartunik HD, Huber R, Kroneck PM. Nature (1999) 400(6743): 476-80.
8. Nitric oxide (N=O) + NH4+ + 2H+ + 3e- => Hydrazine (NN) + H2O; catalysed by hydrazine synthase (EC 1.7.99.-); reference: Kartal B, Maalcke WJ, de Almeida NM, Cirpus I, Gloerich J, Geerts W, Op den Camp HJ, Harhangi HR, Janssen-Megens EM, Francoijs KJ, Stunnenberg HG, Keltjens JT, Jetten MS, Strous M. Nature (2011) 479(7371): 127-30.
9. Nitric oxide (N=O) + 2 ferrocytochrome c + 2 H+ => Nitrous oxide ([O-][N+]#N) + 2 ferricytochrome c + H2O; catalysed by nitric oxide reductase (EC 1.7.2.5); reference: Hendriks J, Warne A, Gohlke U, Haltia T, Ludovici C, Lubben M, Saraste M. Biochemistry (1998) 37(38): 13102-9.
10. Hydrazine (NN) => Nitrogen (N#N) + 4H+ + 4e-; catalysed by hydrazine dehydrogenase (EC 1.7.99.-); reference: Kartal B, Maalcke WJ, de Almeida NM, Cirpus I, Gloerich J, Geerts W, Op den Camp HJ, Harhangi HR, Janssen-Megens EM, Francoijs KJ, Stunnenberg HG, Keltjens JT, Jetten MS, Strous M. Nature (2011) 479(7371): 127-30.
11. Nitrous oxide ([O-][N+]#N) + 2H+ + 2 reduced cytochrome c => Nitrogen (N#N) + H2O + 2 oxidized cytochrome c; catalysed by nitrous oxide reductase (EC 1.7.2.4); reference: Coyle CL, Zumft WG, Kroneck PM, Korner H, Jakob W. Eur J Biochem (1985) 153(3): 459-67.
12. Nitrogen (N#N) + 8 reduced ferredoxin + 8 H+ + 16 ATP + 16 H2O => Ammonia ([NH4+]) + 8 oxidized ferredoxin + H2 + 16 ADP + 16 Pi + NH4+; catalysed by nitrogenase (EC 1.18.6.1); reference: Zumft WG, Mortenson LE. Biochim Biophys Acta (1975) 416(1): 1-52.

Text map:
               Nitrate
      Paracoccus denitrificans
                  |
nitrate reductase | nitrate reductase
           (NADH) | (cytochrome)
                  |
      ferredoxin- | nitrate reductase
nitrate reductase |
                  |
                  |           cytochrome cd1
                  V          nitrite reductase
               Nitrite-------------------------------+
          Escherichia coli                           |
                  |                                  V
                  |                             Nitric oxide
                  |                      Parococcus     Kuenenia
                  |                    denitrificans  stuttgartiensis
                  |                            /            \
                  |                           /              \
                  |             nitric oxide /                \ hydrazine
          NAD(P)H |               reductase /                  \ synthase
nitrite reductase |                        /                    \
                  |                       V                      V
     cytochrome c |                 Nitrous oxide            Hydrazine
nitrite reductase |                        \                     /
                  |                         \                   /
                  |                          \                 /
                  |             nitrous oxide \               / hydrazine
                  |                  reductase \             / dehydrogenase
                  |                             \           /
                  |                              \         /
                  |                               V       V
                  |                               Nitrogen
                  |                       Bradyrhizobium japonicum
                  |                                  |
                  V           nitrogenase            |
              Ammonia <------------------------------+